Reaction: S-adenosyl-L-homocysteine (MNXM1102167) + cis-N-methyl-(S)-7,8,13,14-tetrahydroprotoberberine (MNXM7187) = S-adenosyl-L-methionine (MNXM1363767) + alpha-berbine (MNXM7109)
Mass and charge balanced.
Compounds:
- S-adenosyl-L-homocysteine (MNXM1102167; chebi:57856), C14H20N6O5S, charge 0, SMILES NC1=NC=NC2=C1N=CN2[C@@H]1O[C@H](CSCC[C@H]([NH3+])C(=O)[O-])[C@@H](O)[C@H]1O
- cis-N-methyl-(S)-7,8,13,14-tetrahydroprotoberberine (MNXM7187; chebi:50537), C18H20N, charge 1, SMILES C[N@@+]12CCC3=C(C=CC=C3)[C@@H]1CC1=CC=CC=C1C2
- S-adenosyl-L-methionine (MNXM1363767; chebi:59789), C15H23N6O5S, charge 1, SMILES C[S+](CC[C@H]([NH3+])C(=O)[O-])C[C@H]1O[C@@H](N2C=NC3=C2N=CN=C3N)[C@H](O)[C@@H]1O
- alpha-berbine (MNXM7109; chebi:50400), C17H17N, charge 0, SMILES C1=CC2=C(C=C1)CN1CCC3=C(C=CC=C3)[C@@H]1C2

The same reaction in each source database:
- KEGG: S-Adenosyl-L-methionine + (S)-Tetrahydroprotoberberine <=> S-Adenosyl-L-homocysteine + (S)-cis-N-Methyl-7,8,13,14-tetrahydroprotoberberine
- ModelSEED: S-Adenosyl-L-methionine + (S)-Tetrahydroprotoberberine = S-Adenosyl-homocysteine + H+ + cis-N-Methyl-(S)-7,8,13,14-tetrahydroprotoberberine

Names: S-adenosyl-L-methionine:(S)-7,8,13,14-tetrahydroprotoberberine cis-N-methyltransferase; S-Adenosyl-L-methionine:(S)-7,8,13,14-tetrahydroprotoberberine cis-N-methyltransferase; (S)-tetrahydroprotoberberine N-methyltransferase; R04716; S-Adenosyl-L-methionine:(S)-7,8,13,14-tetrahydroprotoberberine; cis-N-methyltransferase; tetrahydroprotoberberine cis-N-methyltransferase
EC numbers: 2.1.1.122 ((S)-tetrahydroprotoberberine N-methyltransferase)
Source identifiers: KEGG R04716, ModelSEED rxn03229
MetaNetX MNXR109072
